MNXR148213: (5Z,13E)-(15S)-6,9alpha-epoxy-11alpha,15-dihydroxyprosta-5,13-dienoate:NADP+ 15-oxidoreductase

Reaction: prostaglandin I2 (MNXM1197) + NADP(+) (MNXM5) = H(+) (MNXM1) + 15-dehydro-prostaglandin I2 (MNXM730904) + NADPH (MNXM738702)
Mass and charge balanced.
EC numbers: 1.1.1.231 (15-hydroxyprostaglandin-I dehydrogenase (NADP(+)))

The same reaction in each source database:
- MetaCyc 1.1.1.231-RXN: NADP+ + prostaglandin I2 <=> H+ + NADPH + 15-dehydro-prostaglandin I2
- Rhea 21420: prostaglandin I2 + NADP(+) = 15-dehydro-prostaglandin I2 + NADPH + H(+)
- ModelSEED rxn02513 ((5Z,13E)-(15S)-6,9alpha-epoxy-11alpha,15-dihydroxyprosta-5,13-dienoate:NADP+ 15-oxidoreductase; (5Z,13E)-(15S)-6,9alpha-epoxy-11alpha,15-dihydroxyprosta-5,13-; 15-hydroxyprostaglandin-I dehydrogenase (NADP); 15-hydroxyprostaglandin-I dehydrogenase (NADP+); NADP+-dependent PGI2-specific 15-hydroxyprostaglandin dehydrogenase; NADP-linked 15-hydroxyprostaglandin (prostacyclin) dehydrogenase; PG I2 dehydrogenase; R03520; dienoate:NADP+ 15-oxidoreductase; prostacyclin dehydrogenase): NADP + PGI2 = NADPH + H+ + (5Z,13E)-6,9alpha-Epoxy-11alpha-hydroxy-15-oxoprosta-5,13-dienoate
